# Demeclocycline
KEGG drug group DG00396

## Class
- Antibacterial
- DG01197  Tetracycline antibiotic

## Members
- D03680  Demeclocycline (USP); Demethylchlortetracycline (JAN)
- D00290  Demeclocycline hydrochloride (USP); Demethylchlortetracycline hydrochloride (JP18)  <JP/US>

## Comment
- ATC code: D06AA01 J01AA01
